bisphenol A diglycidyl ether
Bos taurus, Comparative Toxicogenomics Database, MeSH C019273

Interactions in context:
- bisphenol A diglycidyl ether inhibits the reaction [Troglitazone results in increased phosphorylation of AKT1 protein] (PMID 14593122)
- bisphenol A diglycidyl ether inhibits the reaction [Troglitazone results in increased expression of KDR protein] (PMID 14593122)
- bisphenol A diglycidyl ether inhibits the reaction [Troglitazone affects the phosphorylation of NOS3 protein] (PMID 14593122)
